Canto-Encalada2022-FBA of simultaneous degradation of ammonia and pollutants (BioModels BIOMD0000001061): Tryptophan metabolism
Organism: Nitrosomonas europaea
1 reaction and 2 genes.
The model assigns no subsystems; reactions are grouped by the KEGG pathway of their KEGG reaction, so a group may be only a fragment of its pathway.

- 2 Acetyl-CoA <=> CoA + Acetoacetyl-CoA in the cytosol. Acetyl-CoA C-acetyltransferase (EC 2.3.1.9), encoded by ALW85_RS11820 or ALW85_RS07980.